# CCKBR (cholecystokinin B receptor)

Organism: Homo sapiens
Source: PhosphoSitePlus regulatory sites

Modified sites with a known effect (7):
- S434 phosphorylation: TPSIASLsRLSYTTI | function: molecular association, regulation | protein binding: RGS2 (induced) | PMID 19064631
- S437 phosphorylation: IASLSRLsYTTISTL | function: molecular association, regulation | protein binding: ARRB1 (induced) | PMID 21156802
- Y438 phosphorylation: ASLSRLSyTTISTLG | function: molecular association, regulation; phosphorylation | protein binding: SHP-2 (induced) | note: Mutation of Y438F abrogates AKT phosphorylation on Ser473 and SHP-2 on Y584, but still promotes equivalent amounts of Erk1/2 activation (phospho-Erk epitope). | PMID 16963136
- T439 phosphorylation: SLSRLSYtTISTLGP | function: molecular association, regulation | protein binding: ARRB1 (induced); RGS2 (induced) | PMID 19064631; 21156802
- T440 phosphorylation: LSRLSYTtISTLGPG | function: molecular association, regulation | protein binding: ARRB1 (induced) | PMID 21156802
- S442 phosphorylation: RLSYTTIsTLGPG__ | function: molecular association, regulation | protein binding: ARRB1 (induced) | PMID 21156802
- T443 phosphorylation: LSYTTIStLGPG___ | function: molecular association, regulation | protein binding: ARRB1 (induced) | PMID 21156802

Protein type: GPCR, family 1; Membrane protein, integral; Membrane protein, multi-pass; Receptor, GPCR
UniProt: P32239
